Type: synthetic organic

Targets:
A2A receptor [ADORA2A] (agonist, full agonist; pKd 7.7; human; PMID 9459566)
A3 receptor [ADORA3] (agonist, full agonist; pKd 7.9-8.2; human; PMID 9459566, 11705449)

Ligand: [3H]NECA